Operon: ydiP
Organism: Escherichia coli K-12 MG1655
Source: RegulonDB 14.5
Location: 1778390-1779301, reverse strand
Promoter sequences: the transcription start is the capital letter

Genes in order:
1. ydiP (b1696): DNA-binding transcriptional regulator YdiP

Transcription units:
- ydiP, from promoter ydiPp, start -27 from ydiP, sequence gctaaacgcggttgtataaccgcaatacacgccgtattttatccggcatatattgtttttGcttgctcatggaatagggag. Weak evidence.
